# The Arsenical Resistance-3 (ACR3) Family (TC 2.A.59)

Transporter Classification Database family. Class 2: Electrochemical Potential-driven Transporters; subclass 2.A: Porters (uniporters, symporters, antiporters). Superfamily: BART Superfamily. 10 transport systems.

2.A.59.1.1  Plasma membrane ACR3 arsenite exporter (AsIII:H+ antiporter) (Wysocki et al., 1997). Catalyzes proton antiport with either arsenite or antimonite. Cys151 is essential for transport activity, while Cys90 and Cys169 are important in trafficking (Maciaszczyk-Dziubinska et al. 2013). Other residues important for folding, trafficking and/or activity have also been identified (Markowska et al. 2015). This protein has 10 TMSs with cytoplasmically oriented N- and C-termini, and a homology-based structural model of Acr3 using the crystal structure of the Yersinia frederiksenii homologue of the human bile acid sodium symporter, ASBT, has been constructed (Wawrzycka et al. 2016).
  Example: ACR3 of Saccharomyces cerevisiae [Fungi]
  Substrates: hydron, arsenite(3-)
  Protein: ARR3 (Q06598) - Arsenical-resistance protein 3 - Saccharomyces cerevisiae (strain ATCC 204508 / S288c) (Baker's yeast) - 10 TMS - Membrane / Multi-pass membrane protein
  PMIDs: 9234670, 9169875
  Pfam: PF01758

2.A.59.1.2  ArsB arsenite/antimonite exporter (Sato and Kobayashi, 1998)Yeast, bacteria, archaeaArsB of Bacillus subtilis (spP45946)
  Substrates: arsenite(3-), antimonite
  Protein: arsB (P45946) - Arsenite resistance protein ArsB - Bacillus subtilis (strain 168) - 10 TMS - Cell membrane / Multi-pass membrane protein
  PMIDs: 7704261, 8969508, 9384377, 19383706, 7489895, 9537360
  Pfam: PF01758

2.A.59.1.3  The arsenical resistance membrane protein, the arsenate (not arsenite) transporter, So_ACR3 (Xia et al., 2008) (with 7 putative TMSs and an N-terminus in the periplasm).
  Example: ACR3 of Shewanella oneidensis (Q8EJD3) [Bacteria]
  Substrates: arsenate(3-), arsenic molecular entity
  Protein: Q8EJD3 - Arsenical pump membrane protein, putative - Shewanella oneidensis - 10 TMS - Secreted
  PMIDs: 12368813
  Pfam: PF01758

2.A.59.1.4  Arc3 homologue
  Example: Acr3 of Pyrococcus furiosus (Q8U3B8) [Archaea]
  Substrates: arsenite(3-)
  Protein: arsB (Q8U3B8) - Arsenical-resistance protein acr3 - Pyrococcus furiosus (strain ATCC 43587 / DSM 3638 / JCM 8422 / Vc1) - 9 TMS
  PMIDs: 10430560, 11210495
  Pfam: PF01758

2.A.59.1.5  The arsenite-specific exporter, Acr3/ArsA1/ArsA2. ArsA1 and ArsA2 are half sized ATPases (Fu et al., 2010).
  Example: The Acr3/ArsA1/ArsA2 arsenite exporter of Alkaliphilus metalliredigens Acr3 (A6TP80) ArsA1 (A6TP82) ArsA2 (A6TP83) [Bacteria]
  Substrates: arsenite(3-)
  Proteins: acr3 (A6TP80) - Arsenical-resistance protein Acr3 - Alkaliphilus metalliredigens (strain QYMF) - 10 TMS; A6TP82 - Arsenite-activated ATPase ArsA - Alkaliphilus metalliredigens (strain QYMF); A6TP83 - Arsenite-activated ATPase ArsA - Alkaliphilus metalliredigens (strain QYMF)
  Pfam: PF01758

2.A.59.1.6  The arsenite-specific exporter, Acr3'/ArsA1'/ArsA2'. ArsA1' and ArsA2' are half sized ATPases (Fu et al., 2009; 2010)
  Example: The Acr3'/ArsA1'/ArsA2' arsenite exporter of Alkaliphilus metalliredigens Acr3' (A6TLY3) ArsA1' (A6TLY5) ArsA2' (A6TLY6) [Bacteria]
  Substrates: arsenite(3-)
  Proteins: A6TLY3 - Arsenical-resistance protein - Alkaliphilus metalliredigens (strain QYMF) - 10 TMS; A6TLY5 - Arsenite-activated ATPase ArsA - Alkaliphilus metalliredigens (strain QYMF); A6TLY6 - Arsenite-activated ATPase ArsA - Alkaliphilus metalliredigens (strain QYMF)
  Pfam: PF01758

2.A.59.1.7  Aresenite (AsIII):H+ antiporter, Acr3-1; confers resistance to As(III) but not Sb(III) (antimonite) (Villadangos et al. 2012; Yang et al. 2012).
  Example: Acr3-1 of Corynebacterium glutamicum [Actinobacteria]
  Substrates: hydron, arsenite(3-)
  Protein: acr3 (Q8NQC8) - Arsenical-resistance protein Acr3 - Corynebacterium glutamicum (strain ATCC 13032 / DSM 20300 / JCM 1318 / BCRC 11384 / CCUG 27702 / LMG 3730 / NBRC 12168 / NCIMB 10025 / NRRL B-2784 / 534) - 10 TMS

2.A.59.1.8  
  Substrates: arsenate(3-), arsenite(3-)
  Protein: XXQ47976.1

2.A.59.2.1  Putative efflux pump (Acr3)
  Example: Acr3 of Sulfitobacter sp. NAS-14.1 (A3T1V5) [Bacteria]
  Substrates: arsenite(3-)
  Protein: A3T1V5 - Putative efflux protein - Sulfitobacter sp. NAS-14.1 - 10 TMS
  Pfam: PF01758

2.A.59.2.2  Acr3 homologue of unknown function (10 putative TMSs)
  Example: Acr3 of Chloroflexus aggregans (B8GAD2) [Bacteria]
  Substrates: arsenite(3-)
  Protein: B8GAD2 - Bile acid:sodium symporter - Chloroflexus aggregans (strain MD-66 / DSM 9485) - 10 TMS
  Pfam: PF01758